A lipid-related gene of Arabidopsis thaliana (LIPID MAPS Proteome Database).

Summary: encodes a PII protein that may function as part of a signal transduction network involved in perceiving the status of carbon and organic nitrogen. Forms a protein complex with N-acetylglutamate kinase and regulates the kinase activity by relieving the feedback inhibition of the kinase by arginine. Regulates acetyl-CoA carboxylase activity.
GO function: ATP binding (IDA); acetylglutamate kinase regulator activity (IDA); magnesium ion binding (IDA)
GO process: anthocyanin-containing compound biosynthetic process (IMP); nitrogen compound metabolic process (ISS); regulation of arginine biosynthetic process via ornithine (TAS); regulation of fatty acid biosynthetic process (IMP); regulation of nitrogen utilization (IEA); regulation of phosphorylation (IDA); regulation of transcription, DNA-templated (IEA); response to light stimulus (IEP); response to sucrose (IEP); transcription, DNA-templated (IEA)
GO component: chloroplast (IDA); chloroplast thylakoid (IDA); cytosol (IDA); plastid (IDA)
Domains: Nitrogen regulatory PII-like, alpha/beta; Nitrogen regulatory protein PII; Nitrogen regulatory protein PII, conserved site; Nitrogen regulatory protein PII/ATP phosphoribosyltransferase, C-terminal

Name of this entry: GLB1, GLNB1-like protein (Arabidopsis thaliana).